Crotoxin complex, aCA3-bCA2/3/4-CBc variant
Organism: Crotalus durissus terrificus
Complex Portal accession: CPX-7304
Assembly: Heterotetramer

Class I, beta-neurotoxin, composed of an acidic, non-toxic and non-enzymatic subunit (CA), and a basic, weakly toxic, phospholipase A2 protein (CB). The neurotoxin causes paralysis by both pre- and postsynaptic blocking of acetylcholine signalling. The CA subunit increases the lethal potency of the uncomplexed CB subunit by enabling the toxin to reach the specific protein crotoxin receptor at the neuromuscular junction.

Properties: Class I complex variants, composed of CBb, CBc, CBd with any of the CA isoforms, contain very stable complexes (half-life 10-20 min, Kd = 4.5 nM) of high toxicity and low PLA2 activity. The noncovalent complex is stabilized by numerous hydrophobic contacts, seven intermolecular polar contacts and a chloride binding site. Both the alpha- and beta-chain of CA2 contribute to the buried surface interface with the CB subunit.

Gene Ontology: phospholipase A2 activity (GO:0004623); extracellular region (GO:0005576); toxin activity (GO:0090729)

Components:
1. calcium(2+) (CHEBI:29108), 1 copy
2. Phospholipase A2 homolog crotoxin acid subunit CA, UniProt P08878-PRO_0000022856, 1 copy
3. Phospholipase A2 homolog crotoxin acid subunit CA, UniProt P08878-PRO_0000022858, 1 copy
4. Phospholipase A2 homolog crotoxin acid subunit CA, UniProt P08878-PRO_0000420453, 1 copy
5. Phospholipase A2 crotoxin basic subunit CBc, UniProt P62022, 1 copy

Evidence: biological system reconstruction evidence based on paralogy evidence used in manual assertion (ECO:0005546)
References: PMID 20109480, PMID 21787789, PMID 8513799